Organism: Shewanella sp. (strain ANA-3)

Sub-pathway: heme O from protoheme
Step 1 of 1: Protoheme IX farnesyltransferase 1, gene cyoE1 (Shewana3_3998), UniProt A0L2E7, EC 2.5.1.141
  heme b + (2E,6E)-farnesyl diphosphate + H2O = Fe(II)-heme o + diphosphate [RHEA:28070]
  Location: Cell inner membrane; Multi-pass membrane protein
  Function: Converts heme B (protoheme IX) to heme O by substitution of the vinyl group on carbon 2 of heme B porphyrin ring with a hydroxyethyl farnesyl side group.
  Evidence for the pathway: by sequence model
Step 1 of 1: Protoheme IX farnesyltransferase 2, gene cyoE2 (Shewana3_4035), UniProt A0L2I3, EC 2.5.1.141
  heme b + (2E,6E)-farnesyl diphosphate + H2O = Fe(II)-heme o + diphosphate [RHEA:28070]
  Location: Cell inner membrane; Multi-pass membrane protein
  Evidence for the pathway: by sequence model

Pathway: heme O biosynthesis (porphyrin-containing compound metabolism) in Shewanella sp. (strain ANA-3).
